Reaction: Octanoyl-CoA + 2,6-Dichloroindophenol <-> trans-Oct-2-enoyl-CoA + Reduced 2,6-dichlorophenolindophenol (SABIO-RK)

Bos taurus: butyryl-CoA dehydrogenase (EC 1.3.8.1), ACADS (Q3ZBF6). Source: The suicide inactivation of ox liver short-chain acyl-CoA dehydrogenase by propionyl-CoA. Formation of an FAD adduct (PMID 4062874).
  2,6-Dichloroindophenol + Octanoyl-CoA => Reduced 2,6-dichlorophenolindophenol + trans-Oct-2-enoyl-CoA; tissue liver; rate law Michaelis-Menten; pH 7.6, 25 °C; kcat 0.1 s^-1